Lysine biosynthesis

Source: MetaCrop pathway diagram (crop plants)
Compartment: plastid

Processes:
1. pyruvate + L-aspartate 4-semialdehyde => L-2,3-dihydrodipicolinate
   catalysed by: EC 4.2.1.52 (now EC 4.3.3.7)
2. NADPH + L-2,3-dihydrodipicolinate <=> NADP+ + L-2,3,4,5-tetrahydrodipicolinate
   catalysed by: EC 1.3.1.26 (now EC 1.17.1.8)
3. succinyl-CoA + L-2,3,4,5-tetrahydrodipicolinate => CoA + N-succinyl-L-2-amino-6-oxoheptanedioate
   catalysed by: 2,3,4,5-tetrahydropyridine-2,6-dicarboxylate N-succinyltransferase (EC 2.3.1.117)
4. L-glutamate + N-succinyl-L-2-amino-6-oxoheptanedioate <=> 2-oxoglutarate + N-succinyl-L-2,6-diaminoheptanedioate
   catalysed by: succinyldiaminopimelate transaminase (EC 2.6.1.17)
5. N-succinyl-L-2,6-diaminoheptanedioate => succinate + LL-2,6-diaminoheptanedioate
   catalysed by: succinyl-diaminopimelate desuccinylase (EC 3.5.1.18)
6. L-glutamate + L-2,3,4,5-tetrahydrodipicolinate <=> 2-oxoglutarate + LL-2,6-diaminoheptanedioate
   catalysed by: LL-diaminopimelate aminotransferase (EC 2.6.1.83)
7. LL-2,6-diaminoheptanedioate <=> meso-diaminoheptanedioate
   catalysed by: diaminopimelate epimerase (EC 5.1.1.7)
8. meso-diaminoheptanedioate => CO2 + L-lysine
   catalysed by: diaminopimelate decarboxylase (EC 4.1.1.20)
